Pathway figure: Main mechanisms by which amino acids, focusing on methionine, influence the biology of immune cells
Paper: Amino Acids as Targets for Immunotherapy against Solid Tumors. Karine Vitória Viana da Costa, et al. Cell Biochem Biophys. 2026 Mar 26;84(2). PMC13234070, F1

Caption: Main mechanisms by which amino acids, focusing on methionine, influence the biology of immune cells. Distinct amino acids can support immune cells’ function or restrain it. (i) Glutamine, serine glycine, cysteine and methionine foster glutathione synthesis, which restrain oxidative stress and cell death, especially ferroptosis of immune cells [260], also promoting M1 polarization of macrophages and antitumor immunity [266]; (ii) The methionine cycle, which is influenced by several other amino acids (e.g., arginine and glutamine) [267], is critical for the generation of SAM and other methyl donor groups that sustain PTMs of proteins and DNA methylation. Through these, methionine restrains CD8 + T cells’ function by promoting PD-1 and hampering CD28, TCF7, and IRF4 expressions [49]. In contrast, methionine-mediated histone methylation (but not DNA methylation) promotes STAT5 expression and CD8 + T cells’ activity against murine melanoma [55]. Regulating the enzymes involved in histone (histone methyltransferases) or DNA methylation (DNA methyltransferases) can promote or impair CD8 + T cells’ function, respectively. Lysine also promotes crotonylation, a form of PTMs, in histones, leading to impaired IFN-I receptor-mediated signaling and reduced CD8 + T cells and DCs activities [70]; (iii) Methionine supports KCa3.1 methylation, which is critical for optimal (early) activation of T cells after TCR signaling [51]. Methionine, from apoptotic bodies, promotes Dusp4 methylation, repressing its enzymatic activity, and promoting macrophage-mediated resolution of inflammatory responses [58]; (iv) Arginine fuels the methionine salvage pathway, which can lead to the synthesis of polyamines. In this context, arginine consumption by TAMs promotes polyamine synthesis and epigenetic alterations associated with immune suppression (PD-L1 expression, IL-10, and TGFβ release) in a mouse model of breast cancer [88]; (v) Amino acids are the building blocks for protein synthesis, also contributing to the synthesis of nucleotides. Therefore, they are critical for proliferating cells, like activated T cells, promoting mTOR activation and inhibiting autophagy [26]. On the other hand, autophagy can increase the levels of amino acids after autolysosome-mediated protein degradation. Autophagy effects in immune cells are context-dependent, being associated with both endosomal PRRs activation (TLR7) or degradation (RLRs, NLRP3); enhanced antigen presentation by APCs; memory formation in T cells; T cell stability and survival (including Tregs); impairment of T cell senescence; among others [34, 35]
